# Protein S100-Z (gene S100Z, UniProt Q8WXG8, HMDBP07979, locus 5q13.3); also called S100 calcium-binding protein Z

Organism: Homo sapiens
General function: Involved in calcium ion binding
Domains: S_100 (PF01023)

## Associated metabolites
Calcium

## Gene Ontology
Function: calcium ion binding; ion binding; binding; metal ion binding; cation binding

## References
PMID 15489334, PMID 15372022, PMID 11747429